serine/threonine-protein phosphatase 6 regulatory ankyrin repeat subunit A
KEGG ortholog K15502
Symbol: ANKRD28

[Functional classification]
KEGG Orthology (KO) > Brite Hierarchies > Protein families: metabolism > Protein phosphatases and associated proteins
KEGG Orthology (KO) > Brite Hierarchies > Protein families: genetic information processing > DNA repair and recombination proteins
Protein phosphatases and associated proteins > Protein serine/threonine phosphatases > Phosphoprotein phosphatases (PPPs) > Protein phosphatase-1 > PP1-interacting proteins (PIPs)
Protein phosphatases and associated proteins > Protein serine/threonine phosphatases > Phosphoprotein phosphatases (PPPs) > Protein phosphatase-6 > Regulatory subunits
DNA repair and recombination proteins > Eukaryotic type > DSBR (double strand breaks repair) > Other DSBR factors > Protein phosphatase 6

[Genes in model organisms]
Homo sapiens (human): ANKRD28
Mus musculus (house mouse): Ankrd28
Rattus norvegicus (rat): Ankrd28
Danio rerio (zebrafish): ankrd28a, ankrd28b

[References]
Stefansson B et al. Protein phosphatase 6 regulatory subunits composed of ankyrin repeat domains. Biochemistry 47:1442-51 (2008) PMID:18186651
